Regulon: HrsM regulon
Species: Desulfohalobium retbaense DSM 5692
Database: RegPrecise 3
Regulator family: LysR
Regulator locus tag: Dret_2037
Regulog: HrsM - Desulfovibrionales
Regulator type: Transcription factor
Size: 3 genes in 1 operons
Method: comparative genomics reconstruction; positions are relative to the first gene's start codon

Regulated operons:
- hrsM-selD-Dret_2035. Site: CATAGATTTTCTCTATA at -275 (score 5.2). Genes: hrsM (Dret_2037): transcriptional regulator, LysR family; selD (Dret_2036): Selenide,water dikinase (EC 2.7.9.3); selenocysteine-containing; Dret_2035: iron-sulfur cluster-binding protein, putative.
